Proz (MGI:MGI:1860488)
Organism: Mus musculus
Type: Gene Ontology causal activity model

Annotated activities:
- Proz has calcium ion binding [PMID 10829076]
- Proz acts causally upstream of or within blood coagulation [PMID 10829076]
Other statements:
- Proz (located in extracellular region) [PMID 10829076]